# 3-Dimethylsulfoniopropionaldehyde <=> S,S-Dimethyl-beta-propiothetin
KEGG reaction R13451

Equation
3-Dimethylsulfoniopropionaldehyde <=> S,S-Dimethyl-beta-propiothetin

Compounds
* S,S-Dimethyl-beta-propiothetin (C04022, C5H10O2S)
* 3-Dimethylsulfoniopropionaldehyde (C23002, C5H11OS)

Substrate-product pairs
* S,S-Dimethyl-beta-propiothetin / 3-Dimethylsulfoniopropionaldehyde (RC00080)

Pathways
* Sulfur metabolism (map00920)
* Microbial metabolism in diverse environments (map01120)

Comment
* unclear reaction
* oxidation

References
* Curson AR et al. Dimethylsulfoniopropionate biosynthesis in marine bacteria and identification of the key gene in this process. Nat Microbiol 2:17009 (2017) PMID:28191900
